Protein glycosylation in Petunia hybrida (Petunia)

Class: Protein modification

Member: Probable UDP-N-acetylglucosamine--peptide N-acetylglucosaminyltransferase SPINDLY, gene SPY, UniProt O82039, EC 2.4.1.255
  L-seryl-[protein] + UDP-N-acetyl-alpha-D-glucosamine = 3-O-(N-acetyl-beta-D-glucosaminyl)-L-seryl-[protein] + UDP + H(+) [RHEA:48904]
  L-threonyl-[protein] + UDP-N-acetyl-alpha-D-glucosamine = 3-O-(N-acetyl-beta-D-glucosaminyl)-L-threonyl-[protein] + UDP + H(+) [RHEA:48908]
  Location: Nucleus
